A diagram of the mTOR pathway
Targeting the mammalian target of rapamycin (mTOR): a new approach to treating cancer. S Chan. Br J Cancer. 2004 Oct 18;91(8):1420-1424. PMC2409926, Figure 1
